Reaction: guanine aminohydrolase
KEGG reaction R01676

## Equation
Guanine + H2O <=> Xanthine + Ammonia

## Compounds
* H2O (C00001, H2O)
* Ammonia (C00014, NH3)
* Guanine (C00242, C5H5N5O)
* Xanthine (C00385, C5H4N4O2)

## Substrate-product pairs
* Guanine / Xanthine (RC00204)

## Pathways
* Purine metabolism (map00230)
* Metabolic pathways (map01100)
* Nucleotide metabolism (map01232)

## Modules
* Guanine ribonucleotide degradation, GMP => Urate (M00959)

## Enzymes
* guanine deaminase (EC 3.5.4.3)

## Orthologs
* guanine deaminase (guaD, GDA, K01487): human GDA; budding yeast GUD1; E. coli guaD

## Cross-references
* RHEA: 14668
